Reaction catalysed:
- dihydrosanguinarine + NADP(+) = sanguinarine + NADPH
- dihydrosanguinarine + NAD(+) = sanguinarine + NADH
- dihydrochelirubine + NAD(+) = chelirubine + NADH
- dihydrochelirubine + NADP(+) = chelirubine + NADPH
Rhea reactions: dihydrosanguinarine + NADP(+) = sanguinarine + NADPH (RHEA:41656); dihydrosanguinarine + NAD(+) = sanguinarine + NADH (RHEA:41660); dihydrochelirubine + NAD(+) = chelirubine + NADH (RHEA:41664); dihydrochelirubine + NADP(+) = chelirubine + NADPH (RHEA:41668)

Swiss-Prot proteins (1 in 1 organisms):
- Eschscholzia californica (California poppy): SARED1 (D5JWB3)

This is EC 1.3.1.107, sanguinarine reductase.
Class: Oxidoreductases (EC 1.-.-.-) > Acting on the CH-CH group of donors (EC 1.3.-.-) > With NAD(+) or NADP(+) as acceptor (EC 1.3.1.-)
Comments:
- The enzyme, purified from the California poppy (Eschscholzia californica), is involved in detoxifying the phytoalexin sanguinarine produced by poppy itself (cf. EC 1.5.3.12), when it binds to the cell wall of the poppy cell.
- The reaction with NADPH is up to three times faster than that with NADH at low concentrations (<10 uM) of the dinucleotide.
- At higher concentrations the reaction with NADPH is inhibited but not that with NADH.
